EFEMP2 (Homo sapiens): relations recorded in Comparative Toxicogenomics Database
This database curates links between chemicals and genes. Its gene-to-gene pairs are inferred by rule, often only because both genes are linked to the same chemical, so the cited papers may not show a direct effect.

EFEMP2 has its expression controlled by NOG [PMID 27188386]; TGFB1 [PMID 30165855].
EFEMP2 is affected by 17beta-estradiol [PMID 30165855, 31614463]; 5-aza-2'-deoxycytidine [PMID 23300844]; BKM120 [PMID 36139627]; CGP 52608 [PMID 28238834]; N(alpha)-methyl-L-tryptophan [PMID 31054353]; Selenium [PMID 19244175]; Vitamin E [PMID 19244175]; acrylamide [PMID 28959563, 32763439]; all-trans-retinoic acid [PMID 20530235, 21934132, 23724009, 33167477]; aristolochic acid A [PMID 33212167]; benzo[a]pyrene [PMID 27901495]; bisphenol A [PMID 31601247]; cadmium atom [PMID 29741670]; calcitriol [PMID 26485663]; cisplatin [PMID 23300844]; cytarabine [PMID 21198554]; diethylstilbestrol [PMID 19371625]; dorsomorphin [PMID 27188386]; doxorubicin [PMID 29803840]; isotretinoin [PMID 20436886]; lead(0) [PMID 28903495]; methylmercury chloride [PMID 28001369]; nickel dichloride [PMID 21455298]; nickel sulfate [PMID 22714537]; ozone [PMID 35430440].
EFEMP2 is affected by paracetamol [PMID 22230336]; potassium chromate [PMID 22714537]; sodium dodecyl sulfate [PMID 31734321]; sotorasib [PMID 36139627]; sunitinib [PMID 31533062]; temozolomide [PMID 31758290]; testosterone enanthate [PMID 17440010]; trametinib [PMID 36139627]; trichostatin A [PMID 24935251]; valproic acid [PMID 23179753, 25979313, 26272509, 27188386, 28001369, 29154799].
EFEMP2 is in a complex with RORA.